serine racemization

Organism: Homo sapiens
Source: HumanCyc (gene list; steps from MetaCyc)

Reaction steps:
1. L-serine <=> D-serine (EC 5.1.1.10, 5.1.1.18; 5.1.1.18-RXN)
   enzyme: serine racemase, encoded by SRR

Genes (1): SRR

Identifier: PWY-8140
Pathway class: Other Amino Acid Biosynthesis
Expected taxonomic range: Eukaryota; Archaea; Bacteria
